Possible Homo sapiens genes, matched automatically to the figure's text: ARG2, GNAS, GNAL, PYCR1, IGF2R, ABL2, RERE

Caption: Reaction mediated by Mpr1. (A) Scheme for the AZC acetyltransferase reaction by Mpr1. (*) l-Arginine biosynthesis mediated by Mpr1. Mpr1 might convert l-Δ1-pyrroline-5-carboxylate (P5C)/l-glutamate-γ-semialdehyde (GSA) into N-acetyl-GSA, which is the intermediate of l-arginine synthesis by its reaction. Protein names: Arg2, l-glutamate N-acetyltransferase; Arg5, N-acetyl-l-glutamyl-phosphate reductase; Arg6, N-acetyl-l-glutamate kinase; Arg8, N-acetyl-l-ornithine aminotransferase.
Paper: Structure-based molecular design for thermostabilization of N-acetyltransferase Mpr1 involved in a novel pathway of l-arginine synthesis in yeast. Ryo Nasuno, et al. J Biochem. 2016 Feb;159(2):271-277. PMC4892782, F1
Pathway figure: Reaction mediated by Mpr1
